sep00590 in Staphylococcus epidermidis ATCC 12228
Subsystem of Genome-scale metabolic model of Staphylococcus epidermidis ATCC 12228 (BioModels MODEL2012220002), a genome-scale metabolic model of Staphylococcus epidermidis ATCC 12228. It holds 1 reaction and 2 genes.

1. Glutathione peridoxase, EC 1.11.1.9
   2 Reduced glutathione + Hydrogen peroxide => Oxidized glutathione + 2 H2O  (cytosol)
   Genes: NP_764538.1 or NP_765738.1
   Rhea 16833, 16834; KEGG R00274; MetaNetX MNXR100446, MNXR83072